Particulate Matter (part 4 of 42)
Mus musculus, Comparative Toxicogenomics Database, MeSH D052638

- [Air Pollutants results in increased abundance of Particulate Matter] which results in increased expression of APOL9A mRNA (PMID 36008994)
- [Air Pollutants results in increased abundance of Particulate Matter] which results in decreased expression of APOLD1 mRNA (PMID 29883952, 39002939)
- [Air Pollutants results in increased abundance of Particulate Matter] which results in decreased expression of APP protein (PMID 33794265)
- APP affects the susceptibility to [Air Pollutants results in increased abundance of Particulate Matter] (PMID 37074955)
- [Smoke results in increased abundance of Particulate Matter] which results in increased expression of APP protein (PMID 34865172)
- [Air Pollutants results in increased abundance of Particulate Matter] which results in increased expression of APTX mRNA (PMID 29883952)
- [Air Pollutants results in increased abundance of Particulate Matter] which results in increased expression of AQP1 mRNA (PMID 34356074)
- naringin inhibits the reaction [[Vehicle Emissions results in increased abundance of Particulate Matter] which results in decreased expression of AQP1 mRNA] (PMID 31301536)
- naringin inhibits the reaction [[Vehicle Emissions results in increased abundance of Particulate Matter] which results in decreased expression of AQP1 protein] (PMID 31301536)
- [Vehicle Emissions results in increased abundance of Particulate Matter] which results in decreased expression of AQP1 mRNA (PMID 31301536)
- [Vehicle Emissions results in increased abundance of Particulate Matter] which results in decreased expression of AQP1 protein (PMID 31301536)
- naringin inhibits the reaction [[Vehicle Emissions results in increased abundance of Particulate Matter] which results in decreased expression of AQP5 mRNA] (PMID 31301536)
- naringin inhibits the reaction [[Vehicle Emissions results in increased abundance of Particulate Matter] which results in decreased expression of AQP5 protein] (PMID 31301536)
- Roflumilast inhibits the reaction [[Vehicle Emissions results in increased abundance of Particulate Matter] which results in decreased expression of AQP5 mRNA] (PMID 31301536)
- [Vehicle Emissions results in increased abundance of Particulate Matter] which results in decreased expression of AQP5 mRNA (PMID 31301536)
- [Vehicle Emissions results in increased abundance of Particulate Matter] which results in decreased expression of AQP5 protein (PMID 31301536)
- [Air Pollutants results in increased abundance of Particulate Matter] which results in increased expression of AQP9 mRNA (PMID 36008994)
- [Air Pollutants results in increased abundance of Particulate Matter] which results in increased expression of ARAF mRNA (PMID 32579111)
- [Particulate Matter results in increased abundance of Nitrates] which results in increased expression of ARAF mRNA (PMID 35964746)
- [Air Pollutants results in increased abundance of Particulate Matter] which results in increased expression of ARAP2 mRNA (PMID 29883952)
- [Particulate Matter results in increased abundance of Nitrates] which results in increased expression of ARCN1 mRNA (PMID 35964746)
- [Air Pollutants results in increased abundance of Particulate Matter] which results in decreased expression of AREG mRNA (PMID 29621558)
- [Air Pollutants results in increased abundance of Particulate Matter] which results in increased expression of AREG mRNA (PMID 29883952)
- [Particulate Matter results in increased abundance of Nitrates] which results in increased expression of ARF3 mRNA (PMID 35964746)
- [Particulate Matter results in increased abundance of Nitrates] which results in increased expression of ARF6 mRNA (PMID 35964746)
- [Particulate Matter results in increased abundance of Nitrates] which results in increased expression of ARFRP1 mRNA (PMID 35964746)
- astaxanthine inhibits the reaction [[Vehicle Emissions results in increased abundance of Particulate Matter] which results in decreased expression of ARG1 mRNA] (PMID 33008094)
- [Vehicle Emissions results in increased abundance of Particulate Matter] which results in decreased expression of ARG1 mRNA (PMID 33008094, 34429070)
- [Air Pollutants results in increased abundance of Particulate Matter] which results in increased expression of ARG2 mRNA (PMID 36008994)
- [Particulate Matter results in increased abundance of Nitrates] which results in increased expression of ARGLU1 mRNA (PMID 35964746)
- [Air Pollutants results in increased abundance of Particulate Matter] which results in increased expression of ARHGAP10 mRNA (PMID 32579111)
- [Particulate Matter results in increased abundance of Nitrates] which results in increased expression of ARHGAP10 mRNA (PMID 35964746)
- [Air Pollutants results in increased abundance of Particulate Matter] which results in decreased expression of ARHGAP11A mRNA (PMID 36008994)
- [Particulate Matter results in increased abundance of Nitrates] which results in increased expression of ARHGAP17 mRNA (PMID 35964746)
- [Air Pollutants results in increased abundance of Particulate Matter] which results in increased expression of ARHGAP21 mRNA (PMID 32579111)
- [Air Pollutants results in increased abundance of Particulate Matter] which results in increased expression of ARHGAP24 mRNA (PMID 32579111)
- [Particulate Matter results in increased abundance of Nitrates] which results in increased expression of ARHGAP25 mRNA (PMID 35964746)
- [Particulate Matter results in increased abundance of Nitrates] which results in increased expression of ARHGAP30 mRNA (PMID 35964746)
- [Air Pollutants results in increased abundance of Particulate Matter] which results in increased expression of ARHGAP32 mRNA (PMID 32579111)
- [Air Pollutants results in increased abundance of Particulate Matter] which results in increased expression of ARHGAP33 mRNA (PMID 32579111)
- [Vehicle Emissions results in increased abundance of Particulate Matter] which results in increased expression of ARHGAP36 mRNA (PMID 34429070)
- [Air Pollutants results in increased abundance of Particulate Matter] which results in increased expression of ARHGAP39 mRNA (PMID 32579111)
- [Air Pollutants results in increased abundance of Particulate Matter] which results in decreased expression of ARHGAP40 mRNA (PMID 29883952)
- [Air Pollutants results in increased abundance of Particulate Matter] which results in increased expression of ARHGAP44 mRNA (PMID 32579111)
- [Particulate Matter results in increased abundance of Nitrates] which results in increased expression of ARHGAP45 mRNA (PMID 35964746)
- [Particulate Matter results in increased abundance of Nitrates] which results in increased expression of ARHGDIA mRNA (PMID 35964746)
- [Particulate Matter results in increased abundance of Nitrates] which results in increased expression of ARHGDIB mRNA (PMID 35964746)
- [Air Pollutants results in increased abundance of Particulate Matter] which results in increased expression of ARHGEF11 mRNA (PMID 32579111)
- [Air Pollutants results in increased abundance of Particulate Matter] which results in increased expression of ARHGEF17 mRNA (PMID 32579111)
- [Air Pollutants results in increased abundance of Particulate Matter] which results in increased expression of ARHGEF3 mRNA (PMID 36008994)
- [Air Pollutants results in increased abundance of Particulate Matter] which results in decreased expression of ARHGEF7 mRNA (PMID 29883952)
- [Air Pollutants results in increased abundance of Particulate Matter] which results in increased expression of ARID1B mRNA (PMID 32579111)
- [Air Pollutants results in increased abundance of Particulate Matter] which results in increased expression of ARID3C mRNA (PMID 29883952)
- [Air Pollutants results in increased abundance of Particulate Matter] which results in increased expression of ARID5A mRNA (PMID 36008994)
- [Air Pollutants results in increased abundance of Particulate Matter] which results in increased expression of ARID5B mRNA (PMID 32579111)
- [Air Pollutants results in increased abundance of Particulate Matter] which results in increased expression of ARK2C mRNA (PMID 32579111)
- [Particulate Matter results in increased abundance of Nitrates] which results in increased expression of ARL3 mRNA (PMID 35964746)
- [Air Pollutants results in increased abundance of Particulate Matter] which results in decreased expression of ARL5B mRNA (PMID 29883952)
- [Air Pollutants results in increased abundance of Particulate Matter] which results in decreased expression of ARL6IP1 mRNA (PMID 29883952)
- [Particulate Matter results in increased abundance of Nitrates] which results in increased expression of ARL6IP1 mRNA (PMID 35964746)
- [Particulate Matter results in increased abundance of Nitrates] which results in increased expression of ARL6IP4 mRNA (PMID 35964746)
- [Particulate Matter results in increased abundance of Nitrates] which results in increased expression of ARMC10 mRNA (PMID 35964746)
- [Particulate Matter results in increased abundance of Nitrates] which results in increased expression of ARMH3 mRNA (PMID 35964746)
- [Air Pollutants results in increased abundance of Particulate Matter] which results in increased expression of ARNT mRNA (PMID 32579111)
- [Particulate Matter results in increased abundance of Nitrates] which results in increased expression of ARPC1A mRNA (PMID 35964746)
- [Particulate Matter results in increased abundance of Nitrates] which results in increased expression of ARPC2 mRNA (PMID 35964746)
- [Particulate Matter results in increased abundance of Nitrates] which results in increased expression of ARPC3 mRNA (PMID 35964746)
- [Particulate Matter results in increased abundance of Nitrates] which results in increased expression of ARPC4 mRNA (PMID 35964746)
- [Particulate Matter results in increased abundance of Nitrates] which results in increased expression of ARPC5 mRNA (PMID 35964746)
- [Air Pollutants results in increased abundance of Particulate Matter] which results in increased expression of ARPC5L mRNA (PMID 32579111)
- [Particulate Matter results in increased abundance of Nitrates] which results in increased expression of ARPC5L mRNA (PMID 35964746)
- [Particulate Matter results in increased abundance of Nitrates] which results in increased expression of ARPP19 mRNA (PMID 35964746)
- [Particulate Matter results in increased abundance of Nitrates] which results in increased expression of ARRB1 mRNA (PMID 35964746)
- [Particulate Matter results in increased abundance of Nitrates] which results in increased expression of ARRB2 mRNA (PMID 35964746)
- [Particulate Matter results in increased abundance of Nitrates] which results in increased expression of ARRDC1 mRNA (PMID 35964746)
- [Air Pollutants results in increased abundance of Particulate Matter] which results in increased expression of ARRDC3 mRNA (PMID 32780721)
- [Air Pollutants results in increased abundance of Particulate Matter] which results in decreased expression of ARSB mRNA (PMID 36008994)
- [Air Pollutants results in increased abundance of Particulate Matter] which results in increased expression of ARSB mRNA (PMID 32579111)
- [Particulate Matter results in increased abundance of Nitrates] which results in increased expression of AS3MT mRNA (PMID 35964746)
- [Particulate Matter results in increased abundance of Nitrates] which results in increased expression of ASAP1 mRNA (PMID 35964746)
- [Air Pollutants results in increased abundance of Particulate Matter] which results in increased expression of ASB1 mRNA (PMID 32579111)
- [Air Pollutants results in increased abundance of Particulate Matter] which results in decreased expression of ASF1B mRNA (PMID 36008994)
- [Air Pollutants results in increased abundance of Particulate Matter] which results in increased expression of ASIC1 mRNA (PMID 32579111)
- [Air Pollutants results in increased abundance of Particulate Matter] which results in increased expression of ASNS mRNA (PMID 32780721, 34356074)
- [Vehicle Emissions results in increased abundance of Particulate Matter] which results in increased expression of ASNS mRNA (PMID 31568751)
- [Air Pollutants results in increased abundance of Particulate Matter] which results in increased expression of ASPH mRNA (PMID 29883952)
- [Air Pollutants results in increased abundance of Particulate Matter] which results in decreased expression of ASPM mRNA (PMID 36008994)
- [Air Pollutants results in increased abundance of Particulate Matter] which results in increased expression of ASRGL1 mRNA (PMID 32579111)
- [Air Pollutants results in increased abundance of Particulate Matter] which results in increased expression of ASS1 mRNA (PMID 29883952)
- [Air Pollutants results in increased abundance of Particulate Matter] which results in decreased expression of ASTX6 mRNA (PMID 29883952)
- [Air Pollutants results in increased abundance of Particulate Matter] which results in increased expression of ATAT1 mRNA (PMID 32579111)
- [Air Pollutants results in increased abundance of Particulate Matter] which results in increased expression of ATCAY mRNA (PMID 32579111)
- [Air Pollutants results in increased abundance of Particulate Matter] which results in decreased expression of ATF1 mRNA (PMID 20932730)
- [Air Pollutants results in increased abundance of Particulate Matter] which results in decreased expression of ATF2 mRNA (PMID 20932730)
- [Air Pollutants results in increased abundance of Particulate Matter] which results in increased expression of ATF3 mRNA (PMID 36008994)
- [Vehicle Emissions results in increased abundance of Particulate Matter] which results in decreased expression of ATF3 mRNA (PMID 36246901)
- [Particulate Matter results in increased abundance of Nitrates] which results in increased expression of ATF4 mRNA (PMID 35964746)
- [Air Pollutants results in increased abundance of Particulate Matter] which results in increased expression of ATF6 mRNA (PMID 29883952)
- [Particulate Matter results in increased abundance of Nitrates] which results in increased expression of ATF6B mRNA (PMID 35964746)
- [Particulate Matter results in increased abundance of Nitrates] which results in increased expression of ATG101 mRNA (PMID 35964746)
- [Air Pollutants results in increased abundance of Particulate Matter] which results in increased expression of ATG12 mRNA (PMID 32579111)
- [Air Pollutants results in increased abundance of Particulate Matter] which results in increased expression of ATG13 mRNA (PMID 32579111)
- [Air Pollutants results in increased abundance of Particulate Matter] which results in decreased expression of ATG2A mRNA (PMID 29883952)
- [Air Pollutants results in increased abundance of Particulate Matter] which results in increased expression of ATG2A mRNA (PMID 32579111)
- [Particulate Matter results in increased abundance of Nitrates] which results in increased expression of ATG4D mRNA (PMID 35964746)
- [Air Pollutants results in increased abundance of Particulate Matter] which results in increased expression of ATG5 mRNA (PMID 38705039)
- [Air Pollutants results in increased abundance of Particulate Matter] which results in increased expression of ATG5 protein (PMID 38705039)
- [Air Pollutants results in increased abundance of Particulate Matter] which results in increased expression of ATG7 protein (PMID 37858773)
- parthenolide inhibits the reaction [[Air Pollutants results in increased abundance of Particulate Matter] which results in increased expression of ATG7 protein] (PMID 37858773)
- [Particulate Matter results in increased abundance of Nitrates] which results in increased expression of ATG7 mRNA (PMID 35964746)
- [Air Pollutants results in increased abundance of Particulate Matter] which results in increased expression of ATG9A mRNA (PMID 32579111)
- ATM protein affects the reaction [Particulate Matter results in increased expression of CHEK1 mRNA] (PMID 37483094)
- ATM protein affects the reaction [Particulate Matter results in increased expression of CXCL1 mRNA] (PMID 37483094)
- ATM protein affects the reaction [Particulate Matter results in increased expression of CXCL2 mRNA] (PMID 37483094)
- ATM protein affects the reaction [Particulate Matter results in increased expression of FANCD2 mRNA] (PMID 37483094)
- ATM protein affects the reaction [Particulate Matter results in increased expression of FANCI mRNA] (PMID 37483094)
- ATM protein affects the reaction [Particulate Matter results in increased expression of TNF mRNA] (PMID 37483094)
- ATM protein affects the susceptibility to Particulate Matter (PMID 37483094)
- [ATM protein affects the susceptibility to Particulate Matter] which affects the expression of CXCL1 mRNA (PMID 37483094)
- [ATM protein affects the susceptibility to Particulate Matter] which affects the expression of FANCD2 mRNA (PMID 37483094)
- [ATM protein affects the susceptibility to Particulate Matter] which affects the expression of FANCI mRNA (PMID 37483094)
- [Air Pollutants results in increased abundance of Particulate Matter] which results in increased expression of ATN1 mRNA (PMID 32579111)
- [Particulate Matter results in increased abundance of Nitrates] which results in increased expression of ATOX1 mRNA (PMID 35964746)
- [Air Pollutants results in increased abundance of Particulate Matter] which results in increased expression of ATP10A mRNA (PMID 34356074)
- [Air Pollutants results in increased abundance of Particulate Matter] which results in increased expression of ATP11A mRNA (PMID 32579111)
- [Air Pollutants results in increased abundance of Particulate Matter] which results in increased expression of ATP13A1 mRNA (PMID 32579111)
- [Air Pollutants results in increased abundance of Particulate Matter] which results in increased expression of ATP1A3 mRNA (PMID 32579111)
- [Air Pollutants results in increased abundance of Particulate Matter] which results in increased expression of ATP1A4 mRNA (PMID 29883952)
- [Air Pollutants results in increased abundance of Particulate Matter] which results in increased expression of ATP1B3 mRNA (PMID 32579111)
- [Air Pollutants results in increased abundance of Particulate Matter] which results in increased expression of ATP2A1 mRNA (PMID 32780721)
- [Air Pollutants results in increased abundance of Particulate Matter] which results in decreased expression of ATP2A2 mRNA (PMID 32780721)
- [Vehicle Emissions results in increased abundance of Particulate Matter] which results in increased expression of ATP2A2 mRNA (PMID 36246901)
- [Particulate Matter results in increased abundance of Nitrates] which results in increased expression of ATP2A3 mRNA (PMID 35964746)
- [Vehicle Emissions results in increased abundance of Particulate Matter] which results in increased expression of ATP2A3 mRNA (PMID 36246901)
- [Vehicle Emissions results in increased abundance of Particulate Matter] which results in decreased expression of ATP2B1 mRNA (PMID 36246901)
- [Air Pollutants results in increased abundance of Particulate Matter] which results in increased expression of ATP2B4 mRNA (PMID 32579111)
- [Vehicle Emissions results in increased abundance of Particulate Matter] which results in decreased expression of ATP2B4 mRNA (PMID 36246901)
- [Particulate Matter results in increased abundance of Nitrates] which results in increased expression of ATP2C1 mRNA (PMID 35964746)
- Glutathione inhibits the reaction [[Vehicle Emissions results in increased abundance of Particulate Matter] which results in decreased activity of ATP5F1A protein] (PMID 38768936)
- GYY 4137 inhibits the reaction [[Vehicle Emissions results in increased abundance of Particulate Matter] which results in decreased activity of ATP5F1A protein] (PMID 38768936)
- [Vehicle Emissions results in increased abundance of Particulate Matter] which results in decreased activity of ATP5F1A protein (PMID 38768936)
- [Particulate Matter results in increased abundance of Nitrates] which results in increased expression of ATP5F1D mRNA (PMID 35964746)
- [Particulate Matter results in increased abundance of Nitrates] which results in increased expression of ATP5F1E mRNA (PMID 35964746)
- [Particulate Matter results in increased abundance of Nitrates] which results in increased expression of ATP5MC2 mRNA (PMID 35964746)
- [Air Pollutants results in increased abundance of Particulate Matter] which results in increased expression of ATP5MC3 mRNA (PMID 32579111)
- [Particulate Matter results in increased abundance of Nitrates] which results in increased expression of ATP5MC3 mRNA (PMID 35964746)
- [Air Pollutants results in increased abundance of Particulate Matter] which results in increased expression of ATP5PB mRNA (PMID 32579111)
- [Air Pollutants results in increased abundance of Particulate Matter] which results in increased expression of ATP6V0A1 mRNA (PMID 32579111)
- [Particulate Matter results in increased abundance of Nitrates] which results in increased expression of ATP6V0A1 mRNA (PMID 35964746)
- [Particulate Matter results in increased abundance of Nitrates] which results in increased expression of ATP6V0A2 mRNA (PMID 35964746)
- [Particulate Matter results in increased abundance of Nitrates] which results in increased expression of ATP6V0E mRNA (PMID 35964746)
- [Particulate Matter results in increased abundance of Nitrates] which results in increased expression of ATP6V1A mRNA (PMID 35964746)
- [Particulate Matter results in increased abundance of Nitrates] which results in increased expression of ATP6V1B2 mRNA (PMID 35964746)
- [Air Pollutants results in increased abundance of Particulate Matter] which results in decreased expression of ATP6V1C2 mRNA (PMID 34356074)
- [Particulate Matter results in increased abundance of Nitrates] which results in increased expression of ATP6V1F mRNA (PMID 35964746)
- [Air Pollutants results in increased abundance of Particulate Matter] which results in increased expression of ATP9B mRNA (PMID 32579111)
- [Particulate Matter results in increased abundance of Nitrates] which results in increased expression of ATRN mRNA (PMID 35964746)
- [Air Pollutants results in increased abundance of Particulate Matter] which results in increased expression of ATXN2L mRNA (PMID 32579111)
- [Air Pollutants results in increased abundance of Particulate Matter] which results in increased expression of ATXN7L2 mRNA (PMID 32579111)
- [Particulate Matter results in increased abundance of Nitrates] which results in increased expression of ATXN7L3 mRNA (PMID 35964746)
- [Air Pollutants results in increased abundance of Particulate Matter] which results in decreased expression of AURKA mRNA (PMID 36008994)
- [Air Pollutants results in increased abundance of Particulate Matter] which results in decreased expression of AURKB mRNA (PMID 36008994)
- [Air Pollutants results in increased abundance of Particulate Matter] which results in increased expression of AUTS2 mRNA (PMID 32780721)
- [Soot results in increased abundance of Particulate Matter] which results in increased expression of AUTS2 mRNA (PMID 37981204)
- [Air Pollutants results in increased abundance of Particulate Matter] which results in increased expression of AVIL mRNA (PMID 36008994)
- [Air Pollutants results in increased abundance of Particulate Matter] which results in decreased expression of AVPI1 mRNA (PMID 29883952)
- [Air Pollutants results in increased abundance of Particulate Matter] which results in increased expression of AVPR1A mRNA (PMID 29883952)
- [Air Pollutants results in increased abundance of Particulate Matter] which results in decreased expression of AXDND1 mRNA (PMID 29883952)
- [Air Pollutants results in increased abundance of Particulate Matter] which results in increased expression of AXIN2 mRNA (PMID 32579111)
- [Air Pollutants results in increased abundance of Particulate Matter] which results in increased expression of AXL mRNA (PMID 34356074)
- [Particulate Matter results in increased abundance of Nitrates] which results in increased expression of B2M mRNA (PMID 35964746)
- [Air Pollutants results in increased abundance of Particulate Matter] which results in increased expression of B3GAT1 mRNA (PMID 32579111)
- [Particulate Matter results in increased abundance of Nitrates] which results in increased expression of B3GAT3 mRNA (PMID 35964746)
- [Air Pollutants results in increased abundance of Particulate Matter] which results in increased expression of B4GALNT1 mRNA (PMID 32579111)
- [Particulate Matter results in increased abundance of Nitrates] which results in increased expression of B9D2 mRNA (PMID 35964746)
- [Vehicle Emissions results in increased abundance of Particulate Matter] which affects the expression of BACH1 protein (PMID 29709705)
- [Vehicle Emissions results in increased abundance of Particulate Matter] which results in increased expression of BACH1 protein (PMID 22401859)
- [Air Pollutants results in increased abundance of Particulate Matter] which results in increased expression of BAG1 mRNA (PMID 32579111)
- [Particulate Matter results in increased abundance of Nitrates] which results in increased expression of BAG5 mRNA (PMID 35964746)
- [Air Pollutants results in increased abundance of Particulate Matter] which results in increased expression of BAG6 mRNA (PMID 32579111)
- [Air Pollutants results in increased abundance of Particulate Matter] which results in increased expression of BAHCC1 mRNA (PMID 32579111)
- [Air Pollutants results in increased abundance of Particulate Matter] which results in increased expression of BAHD1 mRNA (PMID 32579111)
- [Particulate Matter results in increased abundance of Nitrates] which results in increased expression of BAHD1 mRNA (PMID 35964746)
- [Air Pollutants results in increased abundance of Particulate Matter] which results in increased expression of BAIAP2 mRNA (PMID 32579111)
- [Vehicle Emissions results in increased abundance of Particulate Matter] which results in increased expression of BAIAP3 mRNA (PMID 34429070)
- [Particulate Matter results in increased abundance of Nitrates] which results in increased expression of BANF1 mRNA (PMID 35964746)
- [Particulate Matter results in increased abundance of Nitrates] which results in increased expression of BANK1 mRNA (PMID 35964746)
- [Particulate Matter results in increased abundance of Nitrates] which results in increased expression of BAP1 mRNA (PMID 35964746)
- [Air Pollutants results in increased abundance of Particulate Matter] which results in increased expression of BATF mRNA (PMID 36008994)
- [Particulate Matter results in increased abundance of Nitrates] which results in increased expression of BATF mRNA (PMID 35964746)
- [Air Pollutants results in increased abundance of Particulate Matter] which results in increased expression of BAX mRNA (PMID 38705039)
- [Air Pollutants results in increased abundance of Particulate Matter] which results in increased expression of BAX protein (PMID 29753072)
- [Particulate Matter co-treated with Sulfur Dioxide co-treated with Nitrogen Dioxide] results in increased expression of BAX protein (PMID 27521637)
- Particulate Matter promotes the reaction [Palmitates results in increased expression of BAX protein] (PMID 29864471)
- [Particulate Matter results in increased abundance of Nitrates] which results in increased expression of BAX mRNA (PMID 35964746)
- PRKAA2 protein affects the reaction [[Air Pollutants results in increased abundance of Particulate Matter] which results in increased expression of BAX protein] (PMID 29753072)
- Sirolimus inhibits the reaction [Particulate Matter results in increased expression of BAX protein] (PMID 38237716)
- [Particulate Matter results in increased abundance of Nitrates] which results in increased expression of BAZ1B mRNA (PMID 35964746)
- [Air Pollutants results in increased abundance of Particulate Matter] which results in increased expression of BAZ2A mRNA (PMID 32579111)
- [Particulate Matter results in increased abundance of Nitrates] which results in increased expression of BBIP1 mRNA (PMID 35964746)
- [Particulate Matter results in increased abundance of Nitrates] which results in increased expression of BBLN mRNA (PMID 35964746)
- [Air Pollutants results in increased abundance of Particulate Matter] which results in increased expression of BCAP29 mRNA (PMID 32579111)
- [Particulate Matter results in increased abundance of Nitrates] which results in increased expression of BCAP29 mRNA (PMID 35964746)
- [Particulate Matter results in increased abundance of Nitrates] which results in increased expression of BCAP31 mRNA (PMID 35964746)
- [Particulate Matter results in increased abundance of Nitrates] which results in increased expression of BCAR3 mRNA (PMID 35964746)
- [Air Pollutants results in increased abundance of Particulate Matter] which results in increased expression of BCAS1 mRNA (PMID 32579111)
- [Particulate Matter results in increased abundance of Nitrates] which results in increased expression of BCCIP mRNA (PMID 35964746)
- [Particulate Matter results in increased abundance of Nitrates] which results in increased expression of BCKDK mRNA (PMID 35964746)
- [Particulate Matter results in increased abundance of Nitrates] which results in increased expression of BCL10 mRNA (PMID 35964746)
- [Air Pollutants results in increased abundance of Particulate Matter] which results in increased expression of BCL11A mRNA (PMID 32579111)
- [Particulate Matter results in increased abundance of Nitrates] which results in increased expression of BCL11A mRNA (PMID 35964746)
- [Air Pollutants results in increased abundance of Particulate Matter] which affects the expression of BCL11B mRNA (PMID 32636363)
- [[Particulate Matter co-treated with Methylene Chloride] results in increased abundance of Polycyclic Aromatic Hydrocarbons] which affects the expression of BCL2 mRNA (PMID 29335169)
